Compound: N-Benzoylanthranilate
KEGG compound C03141
Also called: 2-Benzoylaminobenzoic acid

Properties:
  Formula: C14H11NO3
  Exact mass: 241.0739
  Mol weight: 241.24

Reactions:
  Benzoyl-CoA + Anthranilate <=> CoA + N-Benzoylanthranilate (R02453, EC 2.3.1.144)

Cross-references:
  CAS: 579-93-1
  PubChem: 6030
  KNApSAcK: C00007559
  NIKKAJI: J95.762C
